OptFlux repository model iBif452: Potassium/Exchange
Organism: an organism that the file does not name
1 reaction.

Boundary reactions, boundary, both ways: potassium_K.